Relations of Homo sapiens ERO1A in HumanCyc, through Pathway Commons
Pathway Commons derived these pairs by rule from the database's reactions. Any PMIDs belong to those reactions, and may not test the pair.

ERO1A catalyses a step that precedes the step catalysed by CAT [PMID 10666617, 11707280, 12872997]; EPX [PMID 11707280]; GPX1 [PMID 5549561, 8204670, 11707280]; GPX2 [PMID 8428933, 11707280]; GPX3 [PMID 3619451, 3668526, 11707280]; GPX5 [PMID 11707280]; GPX6 [PMID 11707280]; GPX7 [PMID 11707280, 22157330]; GPX8 [PMID 11707280]; LPO [PMID 11707280]; PRDX1 [PMID 11707280]; PRDX2 [PMID 11707280]; PXDN [PMID 11707280]; PXDNL [PMID 11707280]; TPO [PMID 11707280].
ERO1A controls consumption of R'C(R)SH [PMID 11707280].
ERO1A controls production of R'C(R)S-S(R)CR' [PMID 11707280]; hydrogen peroxide [PMID 11707280].